RHEA:57316: cytidine diphosphoramidate kinase

Enzyme classification: EC 2.7.1.224, cytidine diphosphoramidate kinase
Equation: cytidine 5'-diphosphoramidate + ATP = cytidine 3'-phospho-5'-diphosphoramidate + ADP + H(+)
Participants:
- cytidine 5'-diphosphoramidate [cytidine 5'-diphosphoramidate(2−)]: CHEBI:141582; formula C9H14N4O10P2, charge -2; SMILES Nc1ccn([C@@H]2O[C@H](COP(=O)([O-])OP(N)(=O)[O-])[C@@H](O)[C@H]2O)c(=O)n1
- ATP [ATP(4−)]: CHEBI:30616; formula C10H12N5O13P3, charge -4; SMILES Nc1ncnc2c1ncn2[C@@H]1O[C@H](COP(=O)([O-])OP(=O)([O-])OP(=O)([O-])[O-])[C@@H](O)[C@H]1O
- cytidine 3'-phospho-5'-diphosphoramidate [cytidine 3'-phospho-5'-diphosphoramidate(4−)]: CHEBI:141584; formula C9H13N4O13P3, charge -4; SMILES Nc1ccn([C@@H]2O[C@H](COP(=O)([O-])OP(N)(=O)[O-])[C@@H](OP(=O)([O-])[O-])[C@H]2O)c(=O)n1
- ADP [ADP(3−)]: CHEBI:456216; formula C10H12N5O10P2, charge -3; SMILES Nc1ncnc2c1ncn2[C@@H]1O[C@H](COP(=O)([O-])OP(=O)([O-])[O-])[C@@H](O)[C@H]1O
- H(+) [hydron]: CHEBI:15378; formula H, charge 1; SMILES [H+]
Reaction SMILES (left to right): NC1=NC(=O)N([C@@H]2O[C@H](COP(=O)([O-])OP(N)(=O)[O-])[C@@H](O)[C@H]2O)C=C1.NC1=NC=NC2=C1N=CN2[C@@H]1O[C@H](COP(=O)([O-])OP(=O)([O-])OP(=O)([O-])[O-])[C@@H](O)[C@H]1O>>NC1=NC(=O)N([C@@H]2O[C@H](COP(=O)([O-])OP(N)(=O)[O-])[C@@H](OP(=O)([O-])[O-])[C@H]2O)C=C1.NC1=NC=NC2=C1N=CN2[C@@H]1O[C@H](COP(=O)([O-])OP(=O)([O-])[O-])[C@@H](O)[C@H]1O.[H+]
Status: approved, chemically balanced.

Enzymes curated in Swiss-Prot (1 proteins, 1 organisms):
- Campylobacter jejuni subsp. jejuni serotype O:2 (strain ATCC 700819 / NCTC 11168): Cj1415c, Cytidine diphosphoramidate kinase (Q0P8J9; experimental; PMID:29578334)

Literature: PMID:29578334
